CCNE1 (cyclin E1)
Signalling relations curated in SPIKE. Organism: Homo sapiens.

- Member of: CyclinE* (family); CycE-Cdk2 (complex)
- Upstream: E2F7 inhibits (-) CCNE1 by transcription regulation. Generated from Curie catalysis cre987 and reaction () [Calzone 2008, PMID 18319725]
- Upstream: PRKN inhibits (-) CCNE1 by ubiquitination [Morris 2010, PMID 20418918] [Staropoli 2003, PMID 12628165]
- Upstream: ATM regulates (effect not stated) CCNE1 by phosphorylation [Matsuoka 2007, PMID 17525332]
- Upstream: E2F8 inhibits (-) CCNE1 by transcription regulation. Generated from Curie catalysis cre1167 and reaction () [Calzone 2008, PMID 18319725]
- Upstream: MIR15B inhibits (-) CCNE1. Luciferase activity assay [Xia 2009, PMID 19135980]
- Upstream: MIR15A inhibits (-) CCNE1 by mrna stability [ 0, PMID 19117988] [Wan 2011, PMID 21741842]
- Upstream: GDE1 inhibits (-) CCNE1 by mrna stability [Wan 2011, PMID 21741842] [ 0, PMID 19117988]
- Upstream: MIR107 inhibits (-) CCNE1. quantitative RT-PCR [Takahashi 2009, PMID 19688090]
- Upstream: MIR185 inhibits (-) CCNE1. quantitative RT-PCR [Takahashi 2009, PMID 19688090]
- Upstream: PARK2-FBXW7-CUL1 inhibits (-) CCNE1 by ubiquitination [Imai 2004, PMID 15194120]
- Upstream: PRKN activates (+) CCNE1 by dephosphorylation [Imai 2004, PMID 15194120]
- Upstream: CDK2 inhibits (-) CCNE1 by phosphorylation [Welcker 2003, PMID 14536078]
- Upstream: GSK3B inhibits (-) CCNE1 by phosphorylation [Welcker 2003, PMID 14536078]
- Upstream: FBXW7 inhibits (-) CCNE1 by ubiquitination [Kimura T 2003, PMID 12824889]
- Upstream: CCND3 activates (+) CCNE1 by indirect [Tzankov 2006, PMID 16609025]
- Upstream: E2F1-3 activates (+) CCNE1 by transcription regulation [Kel AE 2001, PMID 11491305]
- Interacts with: CIB1 [PMID 8756624]; BRCA1 (IP) [PMID 17525332]; NLRP2 [PMID 12607005]; UBQLN1 (IP) [PMID 16713569]; NBN (Y2H) [PMID 17145710]; MRE11 (Y2H) [PMID 12607005, 17145710]; FOXM1 [PMID 15024056, 16504183]; CDK2 (Y2H) [PMID 10330164, 10477583, 17145710]; CDKN1B (Y2H) [PMID 17145710]; CDKN1A (Y2H) [PMID 8756624, 16765349, 17145710]; FBXW7 [PMID 11533444]; AR (IP) [PMID 10953010, 16713569]; PIN1 (Y2H) [PMID 17145710]; COIL (IP) [PMID 16713569]; RBM10 (IP) [PMID 16713569]